Predictive modeling of resistance to SMO inhibition in a patient-derived orthotopic xenograft model of SHH medulloblastoma
Predictive modeling of resistance to SMO inhibition in a patient-derived orthotopic xenograft model of SHH medulloblastoma. Sonja Krausert, et al. Neurooncol Adv. 2022 Jan-Dec;4(1):vdac026. PMC9034118, F1

Schematic overview of the SHH signaling pathway. In inactivated status PTCH1 inhibits SMO and SUFU is bound to GLI1, GLI2 or GLI3 in cytoplasm (left panel); if SHH (ligand) binds to PTCH1 transmembranal SMO gets activated; GLI1/2/3 is released and translocted to nucleus where it functions as transcription factor (right panel); Adapted from “Hedgehog Signaling Pathway”, by BioRender.com (2021). Retrieved from https://app.biorender.com/biorender-templates.

Automatic matches of the figure's words to Homo sapiens gene names (unchecked): SUFU, PTCH1, GLI1, GLI3, GLI2, SMO, SHH
